RHEA:78463: a beta-D-galactosyl-(1->4)-beta-D-glucosyl-(1<->1)-ceramide + UDP-alpha-D-galactose = an isogloboside iGb3Cer + UDP + H(+)

Left side:
- a beta-D-galactosyl-(1->4)-beta-D-glucosyl-(1<->1)-ceramide [β-D-galactosyl-(1→4)-β-D-glucosyl-(1↔1)-ceramide]: CHEBI:79208; formula C16H27NO13R2, charge 0; SMILES *C(=O)N[C@@H](CO[C@@H]1O[C@H](CO)[C@@H](O[C@@H]2O[C@H](CO)[C@H](O)[C@H](O)[C@H]2O)[C@H](O)[C@H]1O)[C@@H](*)O
- UDP-alpha-D-galactose [UDP-α-D-galactose(2−)]: CHEBI:66914; formula C15H22N2O17P2, charge -2; SMILES O=c1ccn([C@@H]2O[C@H](COP(=O)([O-])OP(=O)([O-])O[C@H]3O[C@H](CO)[C@H](O)[C@H](O)[C@H]3O)[C@@H](O)[C@H]2O)c(=O)[nH]1
Right side:
- an isogloboside iGb3Cer [α-D-Gal-(1→3)-β-D-Gal-(1→4)-β-D-Glc-(1↔1')-Cer]: CHEBI:140817; formula C22H37NO18R2, charge 0; SMILES [1*][C@@H](O)[C@H](CO[C@@H]1O[C@H](CO)[C@@H](O[C@@H]2O[C@H](CO)[C@H](O)[C@H](O[C@H]3O[C@H](CO)[C@H](O)[C@H](O)[C@H]3O)[C@H]2O)[C@H](O)[C@H]1O)NC([2*])=O
- UDP [UDP(3−)]: CHEBI:58223; formula C9H11N2O12P2, charge -3; SMILES O=c1ccn([C@@H]2O[C@H](COP(=O)([O-])OP(=O)([O-])[O-])[C@@H](O)[C@H]2O)c(=O)[nH]1
- H(+) [hydron]: CHEBI:15378; formula H, charge 1; SMILES [H+]
Reaction SMILES (left to right): *C(=O)N[C@@H](CO[C@@H]1O[C@H](CO)[C@@H](O[C@@H]2O[C@H](CO)[C@H](O)[C@H](O)[C@H]2O)[C@H](O)[C@H]1O)[C@@H](*)O.O=C1C=CN([C@@H]2O[C@H](COP(=O)([O-])OP(=O)([O-])O[C@H]3O[C@H](CO)[C@H](O)[C@H](O)[C@H]3O)[C@@H](O)[C@H]2O)C(=O)N1>>[1*][C@@H](O)[C@H](CO[C@@H]1O[C@H](CO)[C@@H](O[C@@H]2O[C@H](CO)[C@H](O)[C@H](O[C@H]3O[C@H](CO)[C@H](O)[C@H](O)[C@H]3O)[C@H]2O)[C@H](O)[C@H]1O)NC([2*])=O.O=C1C=CN([C@@H]2O[C@H](COP(=O)([O-])OP(=O)([O-])[O-])[C@@H](O)[C@H]2O)C(=O)N1.[H+]
Status: approved, chemically balanced.
General form of 1 reaction(s):
- a beta-D-Gal-(1->4)-beta-D-Glc-(1<->1)-Cer(d18:1(4E)) + UDP-alpha-D-galactose = an isogloboside iGb3Cer (d18:1(4E)) + UDP + H(+) (RHEA:42000)

Literature: PMID:10854427
